PhmJ, FAD-dependent halogenase (MITE MITE0000093; uniprot A0A125SL25, genpept AMH40426.1)

Cofactors: FAD
Note: structural revision of phormidolide A -- 10.1039/d0cc03055d. Previously referenced retired MIBiG entry BGC0001350.

Reaction 1: halogenation. PhmJ forms the vinyl bromination in phormidolide A
  C=C1/C=C(\C)C[C@H]2C[C@@H](OC(=O)/C=C(C)/C=C/C[C@@H](O)C1)[C@@](C)([C@H](O)/C=C(\C)C[C@H](O)C(C)(C)[C@H](O)C[C@H](O)[C@@H](C)[C@H](O)C[C@@H](CC(=C)C(=C)OC)OC(=O)CCCCCCCCCCCCCCC)O2 => C=C1C=C(C)C[C@H]2C[C@@H](OC(=O)C=C(C)C=CC[C@@H](O)C1)[C@@](C)([C@H](O)C=C(C)C[C@H](O)C(C)(C)[C@H](O)C[C@H](O)[C@@H](C)[C@H](O)C[C@@H](CC(=C)C(=CBr)OC)OC(=O)CCCCCCCCCCCCCCC)O2 (Bromination of vinyl group)
  reaction SMARTS: [#6:1]=[#6:2](-[#6:5](-[#6:7]\[#6@@:8](-[#8:54]-[#6:55](-[#6:57]-[#6:58]-[#6:59]-[#6:60]-[#6:61]-[#6:62]-[#6:63]-[#6:64]-[#6:65]-[#6:66]-[#6:67]-[#6:68]-[#6:69]-[#6:70]-[#6:71])=[#8:56])-[#6:9]-[#6@:10](-[#6@@:12](-[#6@:14](-[#6:16]-[#6@:17](-[#6:19](-[#6@:22](-[#6:24]-[#6:25](=[#6:27]-[#6@:28](-[#6@@:30]1(-[#6@:52]2-[#6:53]-[#6@:33](-[#6:34]-[#6:35](=[#6:37]-[#6:38](-[#6:40]-[#6@@:41](-[#6:43]-[#6:44]=[#6:45]-[#6:46](=[#6:48]-[#6:49](-[#8:51]\2)=[#8:50])-[#6:47])/[#8:42])=[#6:39])-[#6:36])\[#8:32]-1)/[#6:31])\[#8:29])-[#6:26])\[#8:23])(-[#6:21])-[#6:20])\[#8:18])\[#8:15])\[#6:13])\[#8:11])=[#6:6])-[#8:3]-[#6:4]>>[#6:39]=[#6:38]1-[#6:40]-[#6@:41](/[#8:42])-[#6:43]-[#6:44]=[#6:45]-[#6:46](-[#6:47])=[#6:48]-[#6:49](=[#8:50])-[#8:51]-[#6@:52]2-[#6@:30](-[#8:32]-[#6@:33](-[#6:53]\2)\[#6:34]-[#6:35](-[#6:36])=[#6:37]-1)(-[#6@@:28](-[#6:27]=[#6:25](-[#6:24]-[#6@@:22](-[#6:19](-[#6@@:17](-[#6:16]-[#6@@:14](-[#6@:12](-[#6@@:10](-[#6:9]\[#6@:8](-[#8:54]-[#6:55](-[#6:57]-[#6:58]-[#6:59]-[#6:60]-[#6:61]-[#6:62]-[#6:63]-[#6:64]-[#6:65]-[#6:66]-[#6:67]-[#6:68]-[#6:69]-[#6:70]-[#6:71])=[#8:56])-[#6:7]-[#6:5](-[#6:2](-[#8:3]-[#6:4])=[#6:1]-[Br])=[#6:6])\[#8:11])\[#6:13])\[#8:15])\[#8:18])(-[#6:21])-[#6:20])\[#8:23])-[#6:26])\[#8:29])/[#6:31]
  evidence: Inference from genomic data and chemical structure; doi:10.1002/cbic.201500467

References: doi:10.1002/cbic.201500467